GPCR_Pancreatic (part 1 of 2)
Organism: Homo sapiens
SIGNOR pathway: SIGNOR-GPCR_PC

Causal relations, from stimulus to outcome:
- CCK (Cholecystokinin) up-regulates CCKBR by binding.
  Evidence (PMID 10368033; Homo sapiens): Cck8 interacts with nanomolar affinities with two different receptors designated cck-a and cck-b
- CCK up-regulates CCKAR by binding.
  Evidence (PMID 10368033; Homo sapiens): Cck8 interacts with nanomolar affinities with two different receptors designated cck-a and cck-b
- GRP (Gastrin-releasing peptide) up-regulates GRPR by binding.
  Evidence (PMID 17251915; Homo sapiens): Indeed, many potent mitogens such as thrombin, lysophosphatidic acid (lpa), gastrin-releasing peptide (grp), endothelin and prostaglandins stimulate cell proliferation by acting on their cognate gpcrs in various cell types.
- Hypoxia (stimulus) represses the expression of hsa-miR-150-3p (microRNA) (indirect).
  Evidence (PMID 26622579; Homo sapiens, CAPAN-2 cell): The results show that miR-150, which normally suppresses CXCR4 expression, is downregulated by hypoxia in pancreatic cancer tissues and cells, leading to increased CXCR4 expression and promoting cancer cell migration and invasion.
- GRPR (Gastrin-releasing peptide receptor) up-regulates the activity of GNAI1 by binding.
  Evidence (PMID 31160049; Homo sapiens, HEK-293A cell; GPCR-Ga dataset): Here we systematically quantified ligand-induced interactions between 148 GPCRs and all 11 unique G alpha subunit C-termini. For each receptor, we probed chimeric G alpha subunit activation via a transforming growth factor-alpha (TGF alpha) shedding response in HEK293 cells lacking endogenous Gq/11- and G12/13- signaling.   We defined positive coupling if any member of the subfamily scored LogRAi ≥ -1 and negative coupling if all of the members scored LogRAi < -1 (Figure 3A-B). ROC analysis gives AUC = 0.78 (Figure S4A) when considering high-confidence known coupling data and suggested a threshold of LogRAi ≥ -1.0 for defining true couplings.   The score associated to this interaction has a LogRAi ≥ -1.0.
- GRPR up-regulates the activity of GNAQ by binding.
  Evidence (PMID 31160049; Homo sapiens, HEK-293A cell; GPCR-Ga dataset): Here we systematically quantified ligand-induced interactions between 148 GPCRs and all 11 unique G alpha subunit C-termini. For each receptor, we probed chimeric G alpha subunit activation via a transforming growth factor-alpha (TGF alpha) shedding response in HEK293 cells lacking endogenous Gq/11- and G12/13- signaling.   We defined positive coupling if any member of the subfamily scored LogRAi ≥ -1 and negative coupling if all of the members scored LogRAi < -1 (Figure 3A-B). ROC analysis gives AUC = 0.78 (Figure S4A) when considering high-confidence known coupling data and suggested a threshold of LogRAi ≥ -1.0 for defining true couplings.   The score associated to this interaction has a LogRAi ≥ -1.0.
  Evidence (PMID 37742189; Homo sapiens, HEK-293A cell; Subtype(s): Gq; Source: Martemyanov; Cell line: HEK293T (Martemyanov); % of 1' G protein subtype (GproteinDb merged): 100%): Here, we quantitatively measure the enzymatic activity of GPCRs in living cells and reveal the G protein selectivity of 124 GPCRs with the exact rank order of their G protein preference. Using this information, we establish a classification of GPCRs by functional selectivity, discover the existence of a G12/13-coupled receptor, G15-coupled receptors, and a variety of subclasses for Gi/o-, Gq-, and Gs-coupled receptors, culminating in development of the predictive algorithm of G protein selectivity.
- GRPR up-regulates the activity of GNAL by binding.
  Evidence (PMID 31160049; Homo sapiens, HEK-293A cell; GPCR-Ga dataset): Here we systematically quantified ligand-induced interactions between 148 GPCRs and all 11 unique G alpha subunit C-termini. For each receptor, we probed chimeric G alpha subunit activation via a transforming growth factor-alpha (TGF alpha) shedding response in HEK293 cells lacking endogenous Gq/11- and G12/13- signaling.   We defined positive coupling if any member of the subfamily scored LogRAi ≥ -1 and negative coupling if all of the members scored LogRAi < -1 (Figure 3A-B). ROC analysis gives AUC = 0.78 (Figure S4A) when considering high-confidence known coupling data and suggested a threshold of LogRAi ≥ -1.0 for defining true couplings.   The score associated to this interaction has a LogRAi ≥ -1.0.
- GRPR up-regulates the activity of GNAS by binding.
  Evidence (PMID 31160049; Homo sapiens; GPCR-Ga dataset): Here we systematically quantified ligand-induced interactions between 148 GPCRs and all 11 unique G alpha subunit C-termini. For each receptor, we probed chimeric G alpha subunit activation via a transforming growth factor-alpha (TGF alpha) shedding response in HEK293 cells lacking endogenous Gq/11- and G12/13- signaling.   We defined positive coupling if any member of the subfamily scored LogRAi ≥ -1 and negative coupling if all of the members scored LogRAi < -1 (Figure 3A-B). ROC analysis gives AUC = 0.78 (Figure S4A) when considering high-confidence known coupling data and suggested a threshold of LogRAi ≥ -1.0 for defining true couplings.   The score associated to this interaction has a LogRAi ≥ -1.0.
- GRPR up-regulates the activity of GNAO1 by binding.
  Evidence (PMID 37742189; Homo sapiens, HEK-293A cell; Subtype(s): GoA; Source: Martemyanov; Cell line: HEK293T (Martemyanov); % of 1' G protein subtype (GproteinDb merged): 2%): Here, we quantitatively measure the enzymatic activity of GPCRs in living cells and reveal the G protein selectivity of 124 GPCRs with the exact rank order of their G protein preference. Using this information, we establish a classification of GPCRs by functional selectivity, discover the existence of a G12/13-coupled receptor, G15-coupled receptors, and a variety of subclasses for Gi/o-, Gq-, and Gs-coupled receptors, culminating in development of the predictive algorithm of G protein selectivity.
  Evidence (PMID 31160049; Homo sapiens, HEK-293A cell; GPCR-Ga dataset): Here we systematically quantified ligand-induced interactions between 148 GPCRs and all 11 unique G alpha subunit C-termini. For each receptor, we probed chimeric G alpha subunit activation via a transforming growth factor-alpha (TGF alpha) shedding response in HEK293 cells lacking endogenous Gq/11- and G12/13- signaling.   We defined positive coupling if any member of the subfamily scored LogRAi ≥ -1 and negative coupling if all of the members scored LogRAi < -1 (Figure 3A-B). ROC analysis gives AUC = 0.78 (Figure S4A) when considering high-confidence known coupling data and suggested a threshold of LogRAi ≥ -1.0 for defining true couplings.   The score associated to this interaction has a LogRAi ≥ -1.0.
- GRPR up-regulates GNAQ by binding.
  Evidence (PMID 17251915; Homo sapiens, small cell lung cancer cell): Gastrin-releasing peptide receptors (grpr) are coupled primarily to galfaq, and are highly expressed in many cancers, including small-cell lung cancer
- GRPR up-regulates the activity of GNA14 by binding.
  Evidence (PMID 31160049; Homo sapiens, HEK-293A cell; GPCR-Ga dataset): Here we systematically quantified ligand-induced interactions between 148 GPCRs and all 11 unique G alpha subunit C-termini. For each receptor, we probed chimeric G alpha subunit activation via a transforming growth factor-alpha (TGF alpha) shedding response in HEK293 cells lacking endogenous Gq/11- and G12/13- signaling.   We defined positive coupling if any member of the subfamily scored LogRAi ≥ -1 and negative coupling if all of the members scored LogRAi < -1 (Figure 3A-B). ROC analysis gives AUC = 0.78 (Figure S4A) when considering high-confidence known coupling data and suggested a threshold of LogRAi ≥ -1.0 for defining true couplings.   The score associated to this interaction has a LogRAi ≥ -1.0.
- GRPR up-regulates the activity of GNAZ by binding.
  Evidence (PMID 31160049; Homo sapiens, HEK-293A cell; GPCR-Ga dataset): Here we systematically quantified ligand-induced interactions between 148 GPCRs and all 11 unique G alpha subunit C-termini. For each receptor, we probed chimeric G alpha subunit activation via a transforming growth factor-alpha (TGF alpha) shedding response in HEK293 cells lacking endogenous Gq/11- and G12/13- signaling.   We defined positive coupling if any member of the subfamily scored LogRAi ≥ -1 and negative coupling if all of the members scored LogRAi < -1 (Figure 3A-B). ROC analysis gives AUC = 0.78 (Figure S4A) when considering high-confidence known coupling data and suggested a threshold of LogRAi ≥ -1.0 for defining true couplings.   The score associated to this interaction has a LogRAi ≥ -1.0.
- GRPR up-regulates the activity of GNAI3 by binding.
  Evidence (PMID 31160049; Homo sapiens, HEK-293A cell; GPCR-Ga dataset): Here we systematically quantified ligand-induced interactions between 148 GPCRs and all 11 unique G alpha subunit C-termini. For each receptor, we probed chimeric G alpha subunit activation via a transforming growth factor-alpha (TGF alpha) shedding response in HEK293 cells lacking endogenous Gq/11- and G12/13- signaling.   We defined positive coupling if any member of the subfamily scored LogRAi ≥ -1 and negative coupling if all of the members scored LogRAi < -1 (Figure 3A-B). ROC analysis gives AUC = 0.78 (Figure S4A) when considering high-confidence known coupling data and suggested a threshold of LogRAi ≥ -1.0 for defining true couplings.   The score associated to this interaction has a LogRAi ≥ -1.0.
- GRPR up-regulates the activity of GNA13 by binding.
  Evidence (PMID 37742189; Homo sapiens, HEK-293A cell; Subtype(s): G13; Source: Martemyanov; Cell line: HEK293T (Martemyanov); % of 1' G protein subtype (GproteinDb merged): 6%): Here, we quantitatively measure the enzymatic activity of GPCRs in living cells and reveal the G protein selectivity of 124 GPCRs with the exact rank order of their G protein preference. Using this information, we establish a classification of GPCRs by functional selectivity, discover the existence of a G12/13-coupled receptor, G15-coupled receptors, and a variety of subclasses for Gi/o-, Gq-, and Gs-coupled receptors, culminating in development of the predictive algorithm of G protein selectivity.
- CCKAR (Cholecystokinin receptor type A) up-regulates the activity of GNA12 by binding.
  Evidence (PMID 12853286; Mus, NIH-3T3 cell): Our studies indi-cate that CCK-A receptors inserted into NIH3T3 cellsalso activate RhoA through G12/13
  Evidence (PMID 35302493; Homo sapiens, HEK-293A cell; Subtype(s): G12; Source: Bouvier; Cell line: HEK293T (Bouvier); % of 1' G protein subtype (GproteinDb merged): 100%): This study describes the development and validation of a genetically encoded ebBRET-based biosensor platform allowing live-cell mapping of GPCR-G protein coupling preferences covering 12 heterotrimeric G proteins. Profiling of 100 therapeutically relevant human GPCRs resulted in 1500 pathway-specific concentration-response curves and revealed a great diversity of coupling profiles ranging from exquisite selectivity to broad promiscuity.In our dataset, which is the first using unmodified GPCRs and Gα proteins (except for Gs), 29% of the receptors coupled to only one family, whereas others displayed more promiscuity by coupling to 2, 3, or 4 families (36%, 25%, and 10%, respectively).
- CCKAR up-regulates the activity of GNA13 by binding.
  Evidence (PMID 12853286; Mus, NIH-3T3 cell): Our studies indicate that CCK-A receptors inserted into NIH3T3 cells also activate RhoA through G12/13
  Evidence (PMID 35302493; Homo sapiens, HEK-293A cell; Subtype(s): G13; Source: Bouvier, Martemyanov; Cell line: HEK293T (Bouvier, Martemyanov); % of 1' G protein subtype (GproteinDb merged): 56%): This study describes the development and validation of a genetically encoded ebBRET-based biosensor platform allowing live-cell mapping of GPCR-G protein coupling preferences covering 12 heterotrimeric G proteins. Profiling of 100 therapeutically relevant human GPCRs resulted in 1500 pathway-specific concentration-response curves and revealed a great diversity of coupling profiles ranging from exquisite selectivity to broad promiscuity.In our dataset, which is the first using unmodified GPCRs and Gα proteins (except for Gs), 29% of the receptors coupled to only one family, whereas others displayed more promiscuity by coupling to 2, 3, or 4 families (36%, 25%, and 10%, respectively).
  Evidence (PMID 37742189; Homo sapiens, HEK-293A cell; Subtype(s): G13; Source: Bouvier, Martemyanov; Cell line: HEK293T (Bouvier, Martemyanov); % of 1' G protein subtype (GproteinDb merged): 56%): Here, we quantitatively measure the enzymatic activity of GPCRs in living cells and reveal the G protein selectivity of 124 GPCRs with the exact rank order of their G protein preference. Using this information, we establish a classification of GPCRs by functional selectivity, discover the existence of a G12/13-coupled receptor, G15-coupled receptors, and a variety of subclasses for Gi/o-, Gq-, and Gs-coupled receptors, culminating in development of the predictive algorithm of G protein selectivity.
- CCKAR up-regulates the activity of GNAO1 by binding.
  Evidence (PMID 31160049; Homo sapiens, HEK-293A cell; GPCR-Ga dataset): Here we systematically quantified ligand-induced interactions between 148 GPCRs and all 11 unique G alpha subunit C-termini. For each receptor, we probed chimeric G alpha subunit activation via a transforming growth factor-alpha (TGF alpha) shedding response in HEK293 cells lacking endogenous Gq/11- and G12/13- signaling.   We defined positive coupling if any member of the subfamily scored LogRAi ≥ -1 and negative coupling if all of the members scored LogRAi < -1 (Figure 3A-B). ROC analysis gives AUC = 0.78 (Figure S4A) when considering high-confidence known coupling data and suggested a threshold of LogRAi ≥ -1.0 for defining true couplings.   The score associated to this interaction has a LogRAi ≥ -1.0.
  Evidence (PMID 37742189; Homo sapiens, HEK-293A cell; Subtype(s): GoA, GoB; Source: Bouvier, Martemyanov; Cell line: HEK293T (Bouvier, Martemyanov); % of 1' G protein subtype (GproteinDb merged): 87%): Here, we quantitatively measure the enzymatic activity of GPCRs in living cells and reveal the G protein selectivity of 124 GPCRs with the exact rank order of their G protein preference. Using this information, we establish a classification of GPCRs by functional selectivity, discover the existence of a G12/13-coupled receptor, G15-coupled receptors, and a variety of subclasses for Gi/o-, Gq-, and Gs-coupled receptors, culminating in development of the predictive algorithm of G protein selectivity.
  Evidence (PMID 35302493; Homo sapiens, HEK-293A cell; Subtype(s): GoA, GoB; Source: Bouvier, Martemyanov; Cell line: HEK293T (Bouvier, Martemyanov); % of 1' G protein subtype (GproteinDb merged): 87%): This study describes the development and validation of a genetically encoded ebBRET-based biosensor platform allowing live-cell mapping of GPCR-G protein coupling preferences covering 12 heterotrimeric G proteins. Profiling of 100 therapeutically relevant human GPCRs resulted in 1500 pathway-specific concentration-response curves and revealed a great diversity of coupling profiles ranging from exquisite selectivity to broad promiscuity.In our dataset, which is the first using unmodified GPCRs and Gα proteins (except for Gs), 29% of the receptors coupled to only one family, whereas others displayed more promiscuity by coupling to 2, 3, or 4 families (36%, 25%, and 10%, respectively).
- CCKAR up-regulates the activity of GNAI3 by binding.
  Evidence (PMID 31160049; Homo sapiens, HEK-293A cell; GPCR-Ga dataset): Here we systematically quantified ligand-induced interactions between 148 GPCRs and all 11 unique G alpha subunit C-termini. For each receptor, we probed chimeric G alpha subunit activation via a transforming growth factor-alpha (TGF alpha) shedding response in HEK293 cells lacking endogenous Gq/11- and G12/13- signaling.   We defined positive coupling if any member of the subfamily scored LogRAi ≥ -1 and negative coupling if all of the members scored LogRAi < -1 (Figure 3A-B). ROC analysis gives AUC = 0.78 (Figure S4A) when considering high-confidence known coupling data and suggested a threshold of LogRAi ≥ -1.0 for defining true couplings.   The score associated to this interaction has a LogRAi ≥ -1.0.
- CCKAR up-regulates the activity of GNAS by binding.
  Evidence (PMID 37742189; Homo sapiens, HEK-293A cell; Subtype(s): GsL; Source: Bouvier, Martemyanov; Cell line: HEK293T (Bouvier, Martemyanov); % of 1' G protein subtype (GproteinDb merged): 44%): Here, we quantitatively measure the enzymatic activity of GPCRs in living cells and reveal the G protein selectivity of 124 GPCRs with the exact rank order of their G protein preference. Using this information, we establish a classification of GPCRs by functional selectivity, discover the existence of a G12/13-coupled receptor, G15-coupled receptors, and a variety of subclasses for Gi/o-, Gq-, and Gs-coupled receptors, culminating in development of the predictive algorithm of G protein selectivity.
  Evidence (PMID 31160049; Homo sapiens; GPCR-Ga dataset): Here we systematically quantified ligand-induced interactions between 148 GPCRs and all 11 unique G alpha subunit C-termini. For each receptor, we probed chimeric G alpha subunit activation via a transforming growth factor-alpha (TGF alpha) shedding response in HEK293 cells lacking endogenous Gq/11- and G12/13- signaling.   We defined positive coupling if any member of the subfamily scored LogRAi ≥ -1 and negative coupling if all of the members scored LogRAi < -1 (Figure 3A-B). ROC analysis gives AUC = 0.78 (Figure S4A) when considering high-confidence known coupling data and suggested a threshold of LogRAi ≥ -1.0 for defining true couplings.   The score associated to this interaction has a LogRAi ≥ -1.0.
  Evidence (PMID 35302493; Homo sapiens, HEK-293A cell; Subtype(s): GsL; Source: Bouvier, Martemyanov; Cell line: HEK293T (Bouvier, Martemyanov); % of 1' G protein subtype (GproteinDb merged): 44%): This study describes the development and validation of a genetically encoded ebBRET-based biosensor platform allowing live-cell mapping of GPCR-G protein coupling preferences covering 12 heterotrimeric G proteins. Profiling of 100 therapeutically relevant human GPCRs resulted in 1500 pathway-specific concentration-response curves and revealed a great diversity of coupling profiles ranging from exquisite selectivity to broad promiscuity.In our dataset, which is the first using unmodified GPCRs and Gα proteins (except for Gs), 29% of the receptors coupled to only one family, whereas others displayed more promiscuity by coupling to 2, 3, or 4 families (36%, 25%, and 10%, respectively).
- CCKAR up-regulates the activity of GNAQ by binding.
  Evidence (PMID 37742189; Homo sapiens, HEK-293A cell; Subtype(s): Gq; Source: Bouvier, Martemyanov; Cell line: HEK293T (Bouvier, Martemyanov); % of 1' G protein subtype (GproteinDb merged): 98%): Here, we quantitatively measure the enzymatic activity of GPCRs in living cells and reveal the G protein selectivity of 124 GPCRs with the exact rank order of their G protein preference. Using this information, we establish a classification of GPCRs by functional selectivity, discover the existence of a G12/13-coupled receptor, G15-coupled receptors, and a variety of subclasses for Gi/o-, Gq-, and Gs-coupled receptors, culminating in development of the predictive algorithm of G protein selectivity.
  Evidence (PMID 35302493; Homo sapiens, HEK-293A cell; Subtype(s): Gq; Source: Bouvier, Martemyanov; Cell line: HEK293T (Bouvier, Martemyanov); % of 1' G protein subtype (GproteinDb merged): 98%): This study describes the development and validation of a genetically encoded ebBRET-based biosensor platform allowing live-cell mapping of GPCR-G protein coupling preferences covering 12 heterotrimeric G proteins. Profiling of 100 therapeutically relevant human GPCRs resulted in 1500 pathway-specific concentration-response curves and revealed a great diversity of coupling profiles ranging from exquisite selectivity to broad promiscuity.In our dataset, which is the first using unmodified GPCRs and Gα proteins (except for Gs), 29% of the receptors coupled to only one family, whereas others displayed more promiscuity by coupling to 2, 3, or 4 families (36%, 25%, and 10%, respectively).
  Evidence (PMID 31160049; Homo sapiens, HEK-293A cell; GPCR-Ga dataset): Here we systematically quantified ligand-induced interactions between 148 GPCRs and all 11 unique G alpha subunit C-termini. For each receptor, we probed chimeric G alpha subunit activation via a transforming growth factor-alpha (TGF alpha) shedding response in HEK293 cells lacking endogenous Gq/11- and G12/13- signaling.   We defined positive coupling if any member of the subfamily scored LogRAi ≥ -1 and negative coupling if all of the members scored LogRAi < -1 (Figure 3A-B). ROC analysis gives AUC = 0.78 (Figure S4A) when considering high-confidence known coupling data and suggested a threshold of LogRAi ≥ -1.0 for defining true couplings.   The score associated to this interaction has a LogRAi ≥ -1.0.
- CCKAR up-regulates the activity of GNA15 by binding.
  Evidence (PMID 37742189; Homo sapiens, HEK-293A cell; Subtype(s): G15; Source: Bouvier, Martemyanov; Cell line: HEK293T (Bouvier, Martemyanov); % of 1' G protein subtype (GproteinDb merged): 52%): Here, we quantitatively measure the enzymatic activity of GPCRs in living cells and reveal the G protein selectivity of 124 GPCRs with the exact rank order of their G protein preference. Using this information, we establish a classification of GPCRs by functional selectivity, discover the existence of a G12/13-coupled receptor, G15-coupled receptors, and a variety of subclasses for Gi/o-, Gq-, and Gs-coupled receptors, culminating in development of the predictive algorithm of G protein selectivity.
  Evidence (PMID 35302493; Homo sapiens, HEK-293A cell; Subtype(s): G15; Source: Bouvier, Martemyanov; Cell line: HEK293T (Bouvier, Martemyanov); % of 1' G protein subtype (GproteinDb merged): 52%): This study describes the development and validation of a genetically encoded ebBRET-based biosensor platform allowing live-cell mapping of GPCR-G protein coupling preferences covering 12 heterotrimeric G proteins. Profiling of 100 therapeutically relevant human GPCRs resulted in 1500 pathway-specific concentration-response curves and revealed a great diversity of coupling profiles ranging from exquisite selectivity to broad promiscuity.In our dataset, which is the first using unmodified GPCRs and Gα proteins (except for Gs), 29% of the receptors coupled to only one family, whereas others displayed more promiscuity by coupling to 2, 3, or 4 families (36%, 25%, and 10%, respectively).
  Evidence (PMID 31160049; Homo sapiens, HEK-293A cell; GPCR-Ga dataset): Here we systematically quantified ligand-induced interactions between 148 GPCRs and all 11 unique G alpha subunit C-termini. For each receptor, we probed chimeric G alpha subunit activation via a transforming growth factor-alpha (TGF alpha) shedding response in HEK293 cells lacking endogenous Gq/11- and G12/13- signaling.   We defined positive coupling if any member of the subfamily scored LogRAi ≥ -1 and negative coupling if all of the members scored LogRAi < -1 (Figure 3A-B). ROC analysis gives AUC = 0.78 (Figure S4A) when considering high-confidence known coupling data and suggested a threshold of LogRAi ≥ -1.0 for defining true couplings.   The score associated to this interaction has a LogRAi ≥ -1.0.
- CCKAR up-regulates the activity of GNAI1 by binding.
  Evidence (PMID 31160049; Homo sapiens, HEK-293A cell; GPCR-Ga dataset): Here we systematically quantified ligand-induced interactions between 148 GPCRs and all 11 unique G alpha subunit C-termini. For each receptor, we probed chimeric G alpha subunit activation via a transforming growth factor-alpha (TGF alpha) shedding response in HEK293 cells lacking endogenous Gq/11- and G12/13- signaling.   We defined positive coupling if any member of the subfamily scored LogRAi ≥ -1 and negative coupling if all of the members scored LogRAi < -1 (Figure 3A-B). ROC analysis gives AUC = 0.78 (Figure S4A) when considering high-confidence known coupling data and suggested a threshold of LogRAi ≥ -1.0 for defining true couplings.   The score associated to this interaction has a LogRAi ≥ -1.0.
  Evidence (PMID 35302493; Homo sapiens, HEK-293A cell; Subtype(s): Gi1; Source: Bouvier; Cell line: HEK293T (Bouvier); % of 1' G protein subtype (GproteinDb merged): 87%): This study describes the development and validation of a genetically encoded ebBRET-based biosensor platform allowing live-cell mapping of GPCR-G protein coupling preferences covering 12 heterotrimeric G proteins. Profiling of 100 therapeutically relevant human GPCRs resulted in 1500 pathway-specific concentration-response curves and revealed a great diversity of coupling profiles ranging from exquisite selectivity to broad promiscuity.In our dataset, which is the first using unmodified GPCRs and Gα proteins (except for Gs), 29% of the receptors coupled to only one family, whereas others displayed more promiscuity by coupling to 2, 3, or 4 families (36%, 25%, and 10%, respectively).
- CCKAR up-regulates GNAQ by binding.
  Evidence (PMID 11313903; Homo sapiens, prostate gland cancer cell, lung cancer cell): These neuropeptides, including gastrin-releasing peptide, neuromedin b, neurotensin, gastrin, cholecystokinin and arginine vasopressin bind seven transmembrane-spanning receptors that couple to heterotrimeric g proteins. Studies with human small cell lung cancer (sclc) cells support a requirement for balanced signaling through g(q) and g(12/13) proteins leading to intracellular ca2+ mobilization, pkc activation and regulation of the erk and jnk map kinase pathways.
- CCKAR up-regulates the activity of GNA14 by binding.
  Evidence (PMID 31160049; Homo sapiens, HEK-293A cell; GPCR-Ga dataset): Here we systematically quantified ligand-induced interactions between 148 GPCRs and all 11 unique G alpha subunit C-termini. For each receptor, we probed chimeric G alpha subunit activation via a transforming growth factor-alpha (TGF alpha) shedding response in HEK293 cells lacking endogenous Gq/11- and G12/13- signaling.   We defined positive coupling if any member of the subfamily scored LogRAi ≥ -1 and negative coupling if all of the members scored LogRAi < -1 (Figure 3A-B). ROC analysis gives AUC = 0.78 (Figure S4A) when considering high-confidence known coupling data and suggested a threshold of LogRAi ≥ -1.0 for defining true couplings.   The score associated to this interaction has a LogRAi ≥ -1.0.
  Evidence (PMID 35302493; Homo sapiens, HEK-293A cell; Subtype(s): G14; Source: Bouvier; Cell line: HEK293T (Bouvier); % of 1' G protein subtype (GproteinDb merged): 99%): This study describes the development and validation of a genetically encoded ebBRET-based biosensor platform allowing live-cell mapping of GPCR-G protein coupling preferences covering 12 heterotrimeric G proteins. Profiling of 100 therapeutically relevant human GPCRs resulted in 1500 pathway-specific concentration-response curves and revealed a great diversity of coupling profiles ranging from exquisite selectivity to broad promiscuity.In our dataset, which is the first using unmodified GPCRs and Gα proteins (except for Gs), 29% of the receptors coupled to only one family, whereas others displayed more promiscuity by coupling to 2, 3, or 4 families (36%, 25%, and 10%, respectively).
- CCKAR up-regulates the activity of GNAZ by binding.
  Evidence (PMID 35302493; Homo sapiens, HEK-293A cell; Subtype(s): Gz; Source: Bouvier; Cell line: HEK293T (Bouvier); % of 1' G protein subtype (GproteinDb merged): 80%): This study describes the development and validation of a genetically encoded ebBRET-based biosensor platform allowing live-cell mapping of GPCR-G protein coupling preferences covering 12 heterotrimeric G proteins. Profiling of 100 therapeutically relevant human GPCRs resulted in 1500 pathway-specific concentration-response curves and revealed a great diversity of coupling profiles ranging from exquisite selectivity to broad promiscuity.In our dataset, which is the first using unmodified GPCRs and Gα proteins (except for Gs), 29% of the receptors coupled to only one family, whereas others displayed more promiscuity by coupling to 2, 3, or 4 families (36%, 25%, and 10%, respectively).
- CCKAR up-regulates the activity of GNAL by binding.
  Evidence (PMID 31160049; Homo sapiens, HEK-293A cell; GPCR-Ga dataset): Here we systematically quantified ligand-induced interactions between 148 GPCRs and all 11 unique G alpha subunit C-termini. For each receptor, we probed chimeric G alpha subunit activation via a transforming growth factor-alpha (TGF alpha) shedding response in HEK293 cells lacking endogenous Gq/11- and G12/13- signaling.   We defined positive coupling if any member of the subfamily scored LogRAi ≥ -1 and negative coupling if all of the members scored LogRAi < -1 (Figure 3A-B). ROC analysis gives AUC = 0.78 (Figure S4A) when considering high-confidence known coupling data and suggested a threshold of LogRAi ≥ -1.0 for defining true couplings.   The score associated to this interaction has a LogRAi ≥ -1.0.
- CCKBR (Gastrin/cholecystokinin type B receptor) up-regulates the activity of GNA15 by binding.
  Evidence (PMID 31160049; Homo sapiens, HEK-293A cell; GPCR-Ga dataset): Here we systematically quantified ligand-induced interactions between 148 GPCRs and all 11 unique G alpha subunit C-termini. For each receptor, we probed chimeric G alpha subunit activation via a transforming growth factor-alpha (TGF alpha) shedding response in HEK293 cells lacking endogenous Gq/11- and G12/13- signaling.   We defined positive coupling if any member of the subfamily scored LogRAi ≥ -1 and negative coupling if all of the members scored LogRAi < -1 (Figure 3A-B). ROC analysis gives AUC = 0.78 (Figure S4A) when considering high-confidence known coupling data and suggested a threshold of LogRAi ≥ -1.0 for defining true couplings.   The score associated to this interaction has a LogRAi ≥ -1.0.
  Evidence (PMID 37742189; Homo sapiens, HEK-293A cell; Subtype(s): G15; Source: Martemyanov; Cell line: HEK293T (Martemyanov); % of 1' G protein subtype (GproteinDb merged): 29%): Here, we quantitatively measure the enzymatic activity of GPCRs in living cells and reveal the G protein selectivity of 124 GPCRs with the exact rank order of their G protein preference. Using this information, we establish a classification of GPCRs by functional selectivity, discover the existence of a G12/13-coupled receptor, G15-coupled receptors, and a variety of subclasses for Gi/o-, Gq-, and Gs-coupled receptors, culminating in development of the predictive algorithm of G protein selectivity.

Genes: ADCY1, CCK, CCKAR, CCKBR, CREB1, CXCR4, GNA12, GNA13, GNA14, GNA15, GNAI1, GNAI3, GNAL, GNAO1, GNAQ, GNAS, GNAZ, GRP, GRPR, HES1, MAPK1, MAPK3, PLCB1, PRKACA, PRKCA, RHOA